Upk3a (MGI:MGI:98914)
GO-CAM causal activity model. Organism: Mus musculus.

Annotated activities:
- Upk3a acts causally upstream of or within cell morphogenesis (occurs in urothelium of ureter) [PMID 12388410]
- Upk3a acts causally upstream of or within water transport (occurs in urethra epithelium) [PMID 12388410]
- Upk3a acts causally upstream of or within potassium ion homeostasis [PMID 12388410]
- Upk3a acts causally upstream of or within urinary bladder development (results in development of bladder) [PMID 12388410]
- Upk3a acts causally upstream of or within urea transport (occurs in urethra epithelium) [PMID 12388410]
- Upk3a acts causally upstream of or within kidney development (results in development of metanephros) [PMID 12388410]
- Upk3a acts causally upstream of or within sodium ion homeostasis [PMID 12388410]
Other statements:
- Upk3a (located in apical plasma membrane (part of urethra epithelium)) [PMID 12388410]
- Upk3a (located in apical plasma membrane) [PMID 8175808]